Pathway: D-glycero-D-manno-heptose 7-phosphate biosynthesis
Organism: Alteromonas mediterranea (strain DSM 17117 / CIP 110805 / LMG 28347 / Deep ecotype)

Class: Carbohydrate biosynthesis

Sub-pathway: D-glycero-alpha-D-manno-heptose 7-phosphate and D-glycero-beta-D-manno-heptose 7-phosphate from sedoheptulose 7-phosphate
Step 1 of 1: Phosphoheptose isomerase, gene gmhA (MADE_1015640), UniProt B4RXI5, EC 5.3.1.28
  2 D-sedoheptulose 7-phosphate = D-glycero-alpha-D-manno-heptose 7-phosphate + D-glycero-beta-D-manno-heptose 7-phosphate [RHEA:27489]
  Cofactors: Zn(2+)
  Location: Cytoplasm
  Evidence for the pathway: by sequence model
